Caption: Hallmarks of inflammaging. Central to inflammaging is persistent chronic low-grade systemic inflammation, driven by elevated levels of pro-inflammatory cytokines and an immunosenescence-associated inflammatory shift—where aged immune cells acquire a pro-inflammatory phenotype. The accumulation of senescent cells secreting the senescence-associated secretory phenotype (SASP) further propagates inflammation. Mitochondrial dysfunction and the generation of reactive oxygen species (ROS) activate innate immune pathways, while aging-associated changes in the gut microbiota (dysbiosis) promote systemic exposure to microbial products like lipopolysaccharide (LPS). Simultaneously, there is a decline in anti-inflammatory mechanisms, such as the reduced secretion of IL-10 and TGF-β by regulatory T cells (Tregs). Inflammatory metabolic shifts, including increased glycolysis and altered lipid metabolism, support pro-inflammatory immune cell function. Collectively, these processes accelerate the onset and progression of age-related diseases, including cardiovascular disease, type 2 diabetes, osteoporosis, and neurodegeneration
Paper: Immunosenescence and the Geriatric Giants: Molecular Insights into Aging and Healthspan. Deasy Fetarayani, et al. Med Sci (Basel). 2025 Sep;13(3). PMC12372083, F2
Pathway figure: Hallmarks of inflammaging
